Pathomechanisms of ATF6-Associated Cone Photoreceptor Diseases
Pathomechanisms of ATF6-Associated Cone Photoreceptor Diseases. Wei-Chieh Jerry Chiang, et al. Adv Exp Med Biol. ;1185:305-310. PMC7643264, F1

In response to ER stress, ATF6 is reduced to a monomer and traffics from the ER to the Golgi compartment, where it is cleaved by site 1 protease (S1P) and site 2 protease (S2P) to release the cytosolic fragment of ATF6. Cleaved ATF6 contains a basic leucine zipper (bZip) domain essential for the upregulation of its target genes in the nucleus

Possible Homo sapiens genes, matched automatically to the figure's text: HSPA5, ATF6
